Organism: Tropheryma whipplei (strain TW08/27) (Whipple's bacillus)

Sub-pathway: GMP from XMP (L-Gln route)
Step 1 of 1: GMP synthase [glutamine-hydrolyzing], gene guaA (TW089), UniProt Q83ID3, EC 6.3.5.2
  XMP + L-glutamine + ATP + H2O = GMP + L-glutamate + AMP + diphosphate + 2 H(+) [RHEA:11680]
  Evidence for the pathway: by sequence model

Pathway: GMP biosynthesis (purine metabolism) in Tropheryma whipplei (strain TW08/27) (Whipple's bacillus).
